One subsystem of iECSE_1348, a genome-scale metabolic model of Escherichia coli SE11: 140 reactions and 77 genes.

reaction | equation | compartment | EC | gene rule | PMID
2',3'-cyclic-nucleotide phosphodiesterase (UMP) (periplasm) | 2',3'-Cyclic UMP + H2O → 3 UMP + H+ | periplasm | 3.1.4.16 | ECSE_4519 | -
3'-nucleotidase (UMP) (periplasm) | 3 UMP + H2O → Phosphate + Uridine | periplasm | 3.1.3.6 | ECSE_4519 | -
2',3'-cyclic-nucleotide phosphodiesterase (CMP) (periplasm) | 2',3'-Cyclic CMP + H2O → 3 CMP + H+ | periplasm | 3.1.4.16 | ECSE_4519 | -
3'-nucleotidase (CMP) (periplasm) | 3 CMP + H2O → Cytidine + Phosphate | periplasm | 3.1.3.6 | ECSE_4519 | -
2',3'-cyclic-nucleotide phosphodiesterase (AMP) (periplasm) | 2',3'-Cyclic AMP + H2O → 3 AMP + H+ | periplasm | 3.1.4.16 | ECSE_4519 | -
3'-nucleotidase (AMP) (periplasm) | 3 AMP + H2O → Adenosine + Phosphate | periplasm | 3.1.3.6 | ECSE_4519 | -
2',3'-cyclic-nucleotide phosphodiesterase (GMP) (periplasm) | 2',3'-Cyclic GMP + H2O → Guanosine 3 phosphate + H+ | periplasm | 3.1.4.16 | ECSE_4519 | -
3'-nucleotidase (GMP) (periplasm) | Guanosine 3 phosphate + H2O → Guanosine + Phosphate | periplasm | 3.1.3.6 | ECSE_4519 | -
ADPribose diphosphatase | ADPribose + H2O → AMP + 2 H+ + Alpha-D-Ribose 5-phosphate | cytosol | 3.6.1.13 | ECSE_3658 or ECSE_3315 | -
Adenylate kinase | AMP + ATP ⇌ 2 ADP | cytosol | 2.7.4.3 | ECSE_0499 | -
Adentylate kinase (GTP) | AMP + GTP ⇌ ADP + GDP | cytosol | 2.7.4.10, 2.7.4.4 | ECSE_0499 | -
Adenylate cyclase | ATP → CAMP + Diphosphate | cytosol | 4.6.1.1 | ECSE_4087 | -
3',5'-cyclic-nucleotide phosphodiesterase | CAMP + H2O → AMP + H+ | cytosol | 3.1.4.53, 3.1.4.17 | ECSE_1579 | -
AMP nucleosidase | AMP + H2O → Adenine + Alpha-D-Ribose 5-phosphate | cytosol | 3.2.2.4 | ECSE_2268 | -
Adenine phosphoribosyltransferase | Adenine + 5-Phospho-alpha-D-ribose 1-diphosphate → AMP + Diphosphate | cytosol | 2.4.2.8, 2.4.2.7 | ECSE_0494 | -
Adenine deaminase | Adenine + H2O + H+ → Hypoxanthine + Ammonium | cytosol | 3.5.4.2 | ECSE_3949 | -
Hypoxanthine dehydrogenase | H2O + Hypoxanthine + NAD+ → H+ + NADH + Xanthine | cytosol | 1.17.1.4 | ECSE_3130 and ECSE_3131 and ECSE_3132 | -
Purine-nucleoside phosphorylase (Xanthosine) | Phosphate + Xanthosine ⇌ Alpha-D-Ribose 1-phosphate + Xanthine | cytosol | 2.4.2.1, 2.4.2.- | ECSE_2697 | -
Purine-nucleoside phosphorylase (Adenosine) | Adenosine + Phosphate ⇌ Adenine + Alpha-D-Ribose 1-phosphate | cytosol | 2.4.2.1 | ECSE_4659 | -
Purine-nucleoside phosphorylase (Deoxyadenosine) | Deoxyadenosine + Phosphate ⇌ 2-Deoxy-D-ribose 1-phosphate + Adenine | cytosol | 2.4.2.1 | ECSE_4659 | -
Deoxyuridine phosphorylase | Deoxyuridine + Phosphate ⇌ 2-Deoxy-D-ribose 1-phosphate + Uracil | cytosol | 2.4.2.3, 2.4.2.1, 2.4.2.4, 2.4.2.2 | ECSE_4657 or ECSE_4659 | -
Purine-nucleoside phosphorylase (Deoxyguanosine) | Deoxyguanosine + Phosphate ⇌ 2-Deoxy-D-ribose 1-phosphate + Guanine | cytosol | 2.4.2.1, 2.4.2.4 | ECSE_2697 or ECSE_4659 | -
Purine-nucleoside phosphorylase (Deoxyinosine) | Deoxyinosine + Phosphate ⇌ 2-Deoxy-D-ribose 1-phosphate + Hypoxanthine | cytosol | 2.4.2.1, 2.4.2.4 | ECSE_2697 or ECSE_4659 | -
Thymidine phosphorylase | Phosphate + Thymidine ⇌ 2-Deoxy-D-ribose 1-phosphate + Thymine | cytosol | 2.4.2.4, 2.4.2.2 | ECSE_4657 | -
Hypoxanthine phosphoribosyltransferase (Hypoxanthine) | Hypoxanthine + 5-Phospho-alpha-D-ribose 1-diphosphate → IMP + Diphosphate | cytosol | 2.4.2.8 | ECSE_0258 or ECSE_0125 | -
5'-nucleotidase (IMP) | H2O + IMP → Inosine + Phosphate | cytosol | 3.1.3.5, 3.1.3.99 | ECSE_2996 | -
Inosine hydrolase | H2O + Inosine → Hypoxanthine + D-Ribose | cytosol | 3.2.2.8, 3.2.2.2, 3.2.2.1 | ECSE_0028 | -
Purine-nucleoside phosphorylase (Inosine) | Inosine + Phosphate ⇌ Hypoxanthine + Alpha-D-Ribose 1-phosphate | cytosol | 2.4.2.15, 2.4.2.1 | ECSE_2697 or ECSE_4659 | -
Purine-nucleoside phosphorylase (Guanosine) | Guanosine + Phosphate ⇌ Guanine + Alpha-D-Ribose 1-phosphate | cytosol | 2.4.2.15, 2.4.2.1 | ECSE_2697 or ECSE_4659 | -
Guanine deaminase | Guanine + H2O + H+ → Ammonium + Xanthine | cytosol | 3.5.4.3 | ECSE_3147 | -
Xanthine dehydrogenase | H2O + NAD+ + Xanthine → H+ + NADH + Urate | cytosol | 1.17.1.4 | ECSE_3130 and ECSE_3131 and ECSE_3132 | -
Xanthine phosphoribosyltransferase | 5-Phospho-alpha-D-ribose 1-diphosphate + Xanthine → Diphosphate + Xanthosine 5'-phosphate | cytosol | 2.4.2.8, 2.4.2.22 | ECSE_0258 | -
5'-nucleotidase (XMP) | H2O + Xanthosine 5'-phosphate → Phosphate + Xanthosine | cytosol | 3.1.3.5 | ECSE_2996 | -
Xanthosine hydrolase | H2O + Xanthosine → D-Ribose + Xanthine | cytosol | 3.2.2.1 | ECSE_0028 | -
Guanine phosphoribosyltransferase | Guanine + 5-Phospho-alpha-D-ribose 1-diphosphate → GMP + Diphosphate | cytosol | 2.4.2.8, 2.4.2.7, 2.4.2.22 | ECSE_0258 or ECSE_0125 | -
Guanylate kinase (GMP:ATP) | ATP + GMP ⇌ ADP + GDP | cytosol | 2.7.4.8 | ECSE_3930 | -
5'-nucleotidase (GMP) | GMP + H2O → Guanosine + Phosphate | cytosol | 3.1.3.5 | ECSE_2996 | -
Guanosine kinase | ATP + Guanosine → ADP + GMP + H+ | cytosol | 2.7.1.73 | ECSE_0502 | -
Pyrimidine-nucleoside phosphorylase (uracil) | Phosphate + Uridine ⇌ Alpha-D-Ribose 1-phosphate + Uracil | cytosol | 2.4.2.3, 2.4.2.2 | ECSE_4119 | -
Dihydrouracil dehydrogenase (NAD) | 5,6-dihydrouracil + NAD+ ⇌ H+ + NADH + Uracil | cytosol | 1.3.1.1 | ECSE_2414 and ECSE_2413 | -
Pyrimidine oxygenase | H+ + NADH + O2 + Uracil → NAD+ + Ureidoacrylate peracid | cytosol | - | ECSE_1074 and ECSE_1069 | -
Peroxyureidoacrylate hydrolase | H2O + Ureidoacrylate peracid → Carbamate + H+ + Peroxyaminoacrylate | cytosol | 3.5.1.110 | ECSE_1073 | -
Carbamate deaminase | Carbamate + 2 H+ → CO2 + Ammonium | cytosol | 4.2.1.104, 3.5.1.110 | none (spontaneous) | -
Peroxyaminoacrylate reductase | NADH + Peroxyaminoacrylate → 3-Aminoacrylate + H2O + NAD+ | cytosol | - | ECSE_1072 | -
3-aminoacrylate hydrolase | 3-Aminoacrylate + H2O + H+ → Malonate semialdehyde + Ammonium | cytosol | 3.5.1.- | ECSE_1071 | -
Malonic semialdehyde reductase | H+ + Malonate semialdehyde + NADPH → 3-Hydroxypropanoate + NADP+ | cytosol | 1.1.1.298, 1.1.1.- | ECSE_1070 or ECSE_1635 | -
Uracil phosphoribosyltransferase | 5-Phospho-alpha-D-ribose 1-diphosphate + Uracil → Diphosphate + UMP | cytosol | 2.4.2.9 | ECSE_2784 | -
5'-nucleotidase (UMP) | H2O + UMP → Phosphate + Uridine | cytosol | 3.1.3.5 | ECSE_2996 or ECSE_4648 | -
Uridine kinase (GTP:Uridine) | GTP + Uridine → GDP + H+ + UMP | cytosol | 2.7.1.48 | ECSE_2340 | -
UMP kinase | ATP + UMP ⇌ ADP + UDP | cytosol | 2.7.4.4, 2.7.4.22, 2.7.4.14 | ECSE_0969 or ECSE_0170 | -
Insosine kinase | ATP + Inosine → ADP + H+ + IMP | cytosol | 2.7.1.73 | ECSE_0502 | -
Ap4A synthetase | 2 ATP + H+ → P1,P4-Bis(5'-adenosyl) tetraphosphate + Diphosphate | cytosol | 2.7.7 | ECSE_3153 | -
Ap4A hydrolase | P1,P4-Bis(5'-adenosyl) tetraphosphate + H2O → 2 ADP + 2 H+ | cytosol | 3.6.1.41 | ECSE_0050 | -
Ap5A hydrolase | P1,P5-Bis(5'-adenosyl) pentaphosphate + H2O → ADP + ATP + 2 H+ | cytosol | 3.6.1.61 | ECSE_0050 | -
ATP amine hydrolysis (spontaneous) | ATP + H2O + H+ → ITP + Ammonium | cytosol | 3.5.4.17, 3.5.4.18 | none (spontaneous) | -
Adentylate kinase (ITP) | AMP + ITP ⇌ ADP + IDP | cytosol | - | ECSE_0499 | -
Nucleoside-triphosphatase (ITP) | H2O + ITP → H+ + IDP + Phosphate | cytosol | 3.6.1.5 | ECSE_4461 or ECSE_4670 | -
Nucleoside triphosphate pyrophosphorylase (itp) | H2O + ITP → H+ + IMP + Diphosphate | cytosol | 3.6.1.8, 3.6.1.-, 3.6.1.9 | ECSE_3222 | -
CMP nucleosidase | CMP + H2O → Cytosine + Alpha-D-Ribose 5-phosphate | cytosol | 3.2.2.10 | - | -
Cytosine deaminase | Cytosine + H2O + H+ → Ammonium + Uracil | cytosol | 3.5.4.1 | ECSE_0362 | -
Cytidylate kinase (CMP) | ATP + CMP ⇌ ADP + CDP | cytosol | 2.7.4.25, 2.7.4.14 | ECSE_0969 | -
Nucleoside-diphosphate kinase (ATP:CDP) | ATP + CDP ⇌ ADP + CTP | cytosol | 2.7.4.6 | ECSE_2804 or ECSE_0499 | -
Nucleoside-triphosphatase (CTP) | CTP + H2O → CDP + H+ + Phosphate | cytosol | 3.6.1.5, 3.6.1.15 | ECSE_4461 | -
Ribonucleoside-diphosphate reductase (CDP) | CDP + Reduced thioredoxin → DCDP + H2O + Oxidized thioredoxin | cytosol | 1.17.4.1 | ((ECSE_2495 and ECSE_2496) and ECSE_4063) or ((ECSE_2495 and ECSE_2496) and ECSE_2871) | -
Cytidylate kinase (dCMP) | ATP + DCMP ⇌ ADP + DCDP | cytosol | 2.7.4.13, 2.7.4.14, 2.7.4.25 | ECSE_0969 | -
Nucleoside-diphosphate kinase (ATP:dCDP) | ATP + DCDP ⇌ ADP + DCTP | cytosol | 2.7.4.6 | ECSE_0499 or ECSE_2804 | -
DCTP deaminase | DCTP + H2O + H+ → DUTP + Ammonium | cytosol | 3.5.4.13 | ECSE_2339 | -
DUTP diphosphatase | DUTP + H2O → DUMP + H+ + Diphosphate | cytosol | 3.6.1.-, 3.6.1.23, 3.6.1.9 | ECSE_3920 or ECSE_2510 | -
5'-nucleotidase (dUMP) | DUMP + H2O → Deoxyuridine + Phosphate | cytosol | 3.1.3.5, 3.1.3.89 | ECSE_2548 or ECSE_2996 or ECSE_4648 | -
Deoxyuridine kinase (ATP:Deoxyuridine) | ATP + Deoxyuridine → ADP + DUMP + H+ | cytosol | 2.7.1.145, 2.7.1.21 | ECSE_1288 | -
Thymidylate synthase | DUMP + 5,10-Methylenetetrahydrofolate → 7,8-Dihydrofolate + DTMP | cytosol | 2.1.1.45 | ECSE_3084 | -
DTMP kinase | ATP + DTMP ⇌ ADP + DTDP | cytosol | 2.7.4.13, 2.7.4.12, 2.7.4.9 | ECSE_1162 | -
Nucleoside-diphosphate kinase (ATP:dTDP) | ATP + DTDP ⇌ ADP + DTTP | cytosol | 2.7.4.6 | ECSE_0499 or ECSE_2804 | -
Nucleoside triphosphate pyrophosphorylase (dttp) | DTTP + H2O → DTMP + H+ + Diphosphate | cytosol | 3.6.1.19, 3.6.1.9 | ECSE_3039 or ECSE_2510 | -
5'-nucleotidase (dTMP) | DTMP + H2O → Phosphate + Thymidine | cytosol | 3.1.3.35, 3.1.3.89, 3.1.3.5 | ECSE_2548 or ECSE_2996 or ECSE_4648 | -
Thymidine kinase (ATP:thymidine) | ATP + Thymidine → ADP + DTMP + H+ | cytosol | 2.7.1.145, 2.7.1.21 | ECSE_1288 | -
Uridylate kinase (dUMP) | ATP + DUMP ⇌ ADP + DUDP | cytosol | 2.7.4.13, 2.7.4.4, 2.7.4.9 | ECSE_0170 | -
Nucleoside-diphosphate kinase (ATP:dUDP) | ATP + DUDP ⇌ ADP + DUTP | cytosol | 2.7.4.6 | ECSE_2804 or ECSE_0499 | -
Nucleoside triphosphate pyrophosphorylase (dctp) | DCTP + H2O → DCMP + H+ + Diphosphate | cytosol | 3.6.1.9, 3.6.1.12, 3.6.1.65 | ECSE_3039 or ECSE_2510 or ECSE_1930 | -
5'-nucleotidase (dCMP) | DCMP + H2O → Deoxycytidine + Phosphate | cytosol | 3.1.3.5, 3.1.3.89 | ECSE_2996 or ECSE_2548 | -
Deoxycytidine deaminase | Deoxycytidine + H2O + H+ → Deoxyuridine + Ammonium | cytosol | 3.5.4.5 | ECSE_2410 | -
Ribonucleoside-diphosphate reductase (CDP) (glutaredoxin) | CDP + Glutaredoxin (reduced) → DCDP + Glutaredoxin (oxidized) + H2O | cytosol | - | (ECSE_0907 and (ECSE_2928 and ECSE_2929)) or (ECSE_3892 and (ECSE_2928 and ECSE_2929)) or (ECSE_1777 and (ECSE_2928 and ECSE_2929)) or (ECSE_1127 and (ECSE_2928 and ECSE_2929)) | -
Nucleoside triphosphate pyrophosphorylase (ctp) | CTP + H2O → CMP + H+ + Diphosphate | cytosol | 3.6.1.8, 3.6.1.9, 3.6.1.65 | ECSE_1930 or ECSE_3039 | -
Ribonucleoside-triphosphate reductase (CTP) (flavodoxin) | CTP + 2 Flavodoxin reduced + 2 H+ → DCTP + 2 Flavodoxin semi oxidized + H2O | cytosol | - | (ECSE_0746 and ECSE_4213 and ECSE_4543 and ECSE_4542) or (ECSE_3158 and ECSE_4213 and ECSE_4543 and ECSE_4542) or (ECSE_0746 and ECSE_4543) or (ECSE_3158 and ECSE_4543) | -
GTP amine hydrolysis (spontaneous) | GTP + H2O + H+ → Ammonium + XTP | cytosol | - | none (spontaneous) | -
Nucleoside-triphosphatase (XTP) | H2O + XTP → H+ + Phosphate + XDP | cytosol | 3.6.1 | ECSE_4670 | -
Nucleoside triphosphate pyrophosphorylase (xtp) | H2O + XTP → H+ + Diphosphate + Xanthosine 5'-phosphate | cytosol | 3.6.1.66, 3.6.1.- | ECSE_3222 | -
Guanylate cyclase | GTP → 3',5'-Cyclic GMP + Diphosphate | cytosol | 4.6.1.2, 4.6.1.1 | - | -
3',5'-cyclic-nucleotide phosphodiesterase | 3',5'-Cyclic GMP + H2O → GMP + H+ | cytosol | 3.1.4.35, 3.1.4.17 | ECSE_1579 | -
Gp4G hydrolase | P1,P4-Bis(5'-guanosyl) tetraphosphate + H2O → 2 GDP + 2 H+ | cytosol | - | ECSE_0050 | -
Nucleoside-diphosphate kinase (ATP:UDP) | ATP + UDP ⇌ ADP + UTP | cytosol | 2.7.4.6 | ECSE_0499 or ECSE_2804 | -
Nucleoside triphosphate pyrophosphorylase (utp) | H2O + UTP → H+ + Diphosphate + UMP | cytosol | 3.6.1.8, 3.6.1.9 | ECSE_3039 | -
Ribonucleoside-triphosphate reductase (UTP) (flavodoxin) | 2 Flavodoxin reduced + 2 H+ + UTP → DUTP + 2 Flavodoxin semi oxidized + H2O | cytosol | - | (ECSE_0746 and ECSE_4213 and ECSE_4543 and ECSE_4542) or (ECSE_3158 and ECSE_4213 and ECSE_4543 and ECSE_4542) or (ECSE_0746 and ECSE_4543) or (ECSE_3158 and ECSE_4543) | -
5'-nucleotidase (CMP) | CMP + H2O → Cytidine + Phosphate | periplasm | 3.1.3.5, 3.1.3.91 | ECSE_0505 or ECSE_4349 | -
5'-nucleotidase (dTMP) | DTMP + H2O → Phosphate + Thymidine | periplasm | 3.1.3.35, 3.1.3.89, 3.1.3.5 | ECSE_0505 or ECSE_4349 | -
5'-nucleotidase (dAMP) | DAMP + H2O → Deoxyadenosine + Phosphate | periplasm | 3.1.3.5, 3.1.3.89 | ECSE_0505 or ECSE_4349 | -
5'-nucleotidase (AMP) | AMP + H2O → Adenosine + Phosphate | cytosol | 3.1.3.5 | ECSE_2996 | -
Adenosine deaminase | Adenosine + H2O + H+ → Inosine + Ammonium | cytosol | 3.5.4.4 | ECSE_1744 | -
Adenosine kinase | Adenosine + ATP → ADP + AMP + H+ | cytosol | 2.7.1.74, 2.7.1.20 | ECSE_0499 | -
5'-nucleotidase (AMP) | AMP + H2O → Adenosine + Phosphate | periplasm | 3.1.3.5 | ECSE_0505 or ECSE_4349 | -
5'-nucleotidase (dGMP) | DGMP + H2O → Deoxyguanosine + Phosphate | periplasm | 3.1.3.5, 3.1.3.89 | ECSE_0505 or ECSE_4349 | -
5'-nucleotidase (GMP) | GMP + H2O → Guanosine + Phosphate | periplasm | 3.1.3.5 | ECSE_0505 or ECSE_4349 | -
Nucleoside-triphosphatase (GTP) | GTP + H2O → GDP + H+ + Phosphate | cytosol | 3.6.1.5, 3.6.5.5, 3.6.1.15, 3.6.5.3, 3.6.5.1, 3.6.5.2, 3.6.5.6, 3.6.5.4 | ECSE_4461 | -
Nucleoside-triphosphatase (GTP) (periplasm) | GTP + H2O → GDP + H+ + Phosphate | periplasm | 3.6.1.5, 3.6.5.5, 3.6.1.15, 3.6.5.3, 3.6.5.1, 3.6.5.2, 3.6.5.6, 3.6.5.4 | ECSE_1042 | -
Nucleoside-diphosphate kinase (ATP:GDP) | ATP + GDP ⇌ ADP + GTP | cytosol | 2.7.4.6 | ECSE_0499 or ECSE_2804 | -
Nucleoside triphosphate pyrophosphorylase (gtp) | GTP + H2O → GMP + H+ + Diphosphate | cytosol | 3.6.1.8, 3.6.1.-, 3.6.1.9 | ECSE_0101 or ECSE_3039 | -
Nucleoside triphosphate pyrophosphorylase (atp) | ATP + H2O → AMP + H+ + Diphosphate | cytosol | 3.6.1.8, 3.6.1.9 | ECSE_3039 | -
Nucleoside triphosphate tripolyhydrolase | GTP + H2O → Guanosine + Inorganic triphosphate | cytosol | - | ECSE_0161 | -
Nicotinate-nucleotide adenylyltransferase | ATP + H+ + Nicotinate D-ribonucleotide ⇌ Deamino-NAD+ + Diphosphate | cytosol | 2.7.7.18, 2.7.7.1 | ECSE_0708 | -
5'-nucleotidase (XMP) | H2O + Xanthosine 5'-phosphate → Phosphate + Xanthosine | periplasm | 3.1.3.5 | ECSE_0505 or ECSE_4349 | -
5'-nucleotidase (IMP) | H2O + IMP → Inosine + Phosphate | periplasm | 3.1.3.5, 3.1.3.99 | ECSE_0505 or ECSE_4349 | -
5'-nucleotidase (dIMP) (periplasm) | DIMP C10H12N4O7P + H2O → Deoxyinosine + Phosphate | periplasm | - | ECSE_0505 or ECSE_4349 | -
Ribonucleoside-diphosphate reductase (ADP) | ADP + Reduced thioredoxin → DADP + H2O + Oxidized thioredoxin | cytosol | 1.17.4.1 | ((ECSE_2495 and ECSE_2496) and ECSE_2871) or ((ECSE_2495 and ECSE_2496) and ECSE_4063) | -
Deoxyadenylate kinase | ATP + DAMP ⇌ ADP + DADP | cytosol | 2.7.4.11, 2.7.4.13, 2.7.4.3 | ECSE_0499 | -
Nucleoside-diphosphate kinase (ATP:dADP) | ATP + DADP ⇌ ADP + DATP | cytosol | 2.7.4.6 | ECSE_0499 or ECSE_2804 | -
DATP amine hydrolysis (spontaneous) | DATP + H2O + H+ → DITP(4-) + Ammonium | cytosol | - | none (spontaneous) | -
Nucleoside-triphosphatase (dITP) | DITP(4-) + H2O → DIDP; 2'-deoxyinosine-5'-diphosphate(3-) + H+ + Phosphate | cytosol | - | ECSE_4670 | -
Nucleoside triphosphate pyrophosphorylase (ditp) | DITP(4-) + H2O → DIMP C10H12N4O7P + H+ + Diphosphate | cytosol | 3.6.1.66, 3.6.1.- | ECSE_3222 | -
5'-nucleotidase (dIMP) | DIMP C10H12N4O7P + H2O → Deoxyinosine + Phosphate | cytosol | - | ECSE_2548 or ECSE_2996 | -
Nucleoside triphosphate pyrophosphorylase (datp) | DATP + H2O → DAMP + H+ + Diphosphate | cytosol | 3.6.1.19, 3.6.1.9 | ECSE_3039 or ECSE_2041 | -
5'-nucleotidase (dAMP) | DAMP + H2O → Deoxyadenosine + Phosphate | cytosol | 3.1.3.5, 3.1.3.89 | ECSE_2548 or ECSE_2996 | -
Deoxyadenosine deaminase | Deoxyadenosine + H2O + H+ → Deoxyinosine + Ammonium | cytosol | 3.5.4.4 | ECSE_1744 | -
Ribonucleoside-diphosphate reductase (ADP) (glutaredoxin) | ADP + Glutaredoxin (reduced) → DADP + Glutaredoxin (oxidized) + H2O | cytosol | - | (ECSE_1127 and (ECSE_2928 and ECSE_2929)) or (ECSE_3892 and (ECSE_2928 and ECSE_2929)) or (ECSE_1777 and (ECSE_2928 and ECSE_2929)) or (ECSE_0907 and (ECSE_2928 and ECSE_2929)) | -
Ribonucleoside-diphosphate reductase (GDP) | GDP + Reduced thioredoxin → DGDP + H2O + Oxidized thioredoxin | cytosol | 1.17.4.1 | ((ECSE_2495 and ECSE_2496) and ECSE_4063) or ((ECSE_2495 and ECSE_2496) and ECSE_2871) | -
Deoxyguanylate kinase (dGMP:ATP) | ATP + DGMP ⇌ ADP + DGDP | cytosol | 2.7.4.13, 2.7.4.12, 2.7.4.8 | ECSE_3930 | -
Nucleoside-diphosphate kinase (ATP:dGDP) | ATP + DGDP ⇌ ADP + DGTP | cytosol | 2.7.4.6 | ECSE_0499 or ECSE_2804 | -
Nucleoside triphosphate pyrophosphorylase (dgtp) | DGTP + H2O → DGMP + H+ + Diphosphate | cytosol | 3.6.1.-, 3.6.1.19, 3.6.1.9 | ECSE_0101 or ECSE_3039 | -
5'-nucleotidase (dGMP) | DGMP + H2O → Deoxyguanosine + Phosphate | cytosol | 3.1.3.5, 3.1.3.89 | ECSE_2548 or ECSE_2996 | -
Nucleoside triphosphate tripolyhydrolase | DGTP + H2O → Deoxyguanosine + Inorganic triphosphate | cytosol | 3.1.5.1 | ECSE_0161 | -
5'-nucleotidase (dUMP) | DUMP + H2O → Deoxyuridine + Phosphate | periplasm | 3.1.3.5, 3.1.3.89 | ECSE_0505 or ECSE_4349 | -
Ribonucleoside-diphosphate reductase (GDP) (glutaredoxin) | GDP + Glutaredoxin (reduced) → DGDP + Glutaredoxin (oxidized) + H2O | cytosol | - | (ECSE_0907 and (ECSE_2928 and ECSE_2929)) or (ECSE_3892 and (ECSE_2928 and ECSE_2929)) or (ECSE_1127 and (ECSE_2928 and ECSE_2929)) or (ECSE_1777 and (ECSE_2928 and ECSE_2929)) | -
Ribonucleoside-diphosphate reductase (UDP) | Reduced thioredoxin + UDP → DUDP + H2O + Oxidized thioredoxin | cytosol | 1.17.4.1 | ((ECSE_2495 and ECSE_2496) and ECSE_4063) or ((ECSE_2495 and ECSE_2496) and ECSE_2871) | -
Ribonucleoside-diphosphate reductase (UDP) (glutaredoxin) | Glutaredoxin (reduced) + UDP → DUDP + Glutaredoxin (oxidized) + H2O | cytosol | - | (ECSE_0907 and (ECSE_2928 and ECSE_2929)) or (ECSE_1127 and (ECSE_2928 and ECSE_2929)) or (ECSE_3892 and (ECSE_2928 and ECSE_2929)) or (ECSE_1777 and (ECSE_2928 and ECSE_2929)) | -
Ribonucleoside-triphosphate reductase (ATP) (flavodoxin) | ATP + 2 Flavodoxin reduced + 2 H+ → DATP + 2 Flavodoxin semi oxidized + H2O | cytosol | - | (ECSE_0746 and ECSE_4213 and ECSE_4543 and ECSE_4542) or (ECSE_3158 and ECSE_4213 and ECSE_4543 and ECSE_4542) or (ECSE_0746 and ECSE_4543) or (ECSE_3158 and ECSE_4543) | -
Ribonucleoside-triphosphate reductase (GTP) (flavodoxin) | 2 Flavodoxin reduced + GTP + 2 H+ → DGTP + 2 Flavodoxin semi oxidized + H2O | cytosol | - | (ECSE_0746 and ECSE_4213 and ECSE_4543 and ECSE_4542) or (ECSE_3158 and ECSE_4213 and ECSE_4543 and ECSE_4542) or (ECSE_0746 and ECSE_4543) or (ECSE_3158 and ECSE_4543) | -
5'-nucleotidase (UMP) | H2O + UMP → Phosphate + Uridine | periplasm | 3.1.3.5 | ECSE_0505 or ECSE_4349 | -
5'-nucleotidase (dCMP) | DCMP + H2O → Deoxycytidine + Phosphate | periplasm | 3.1.3.5, 3.1.3.89 | ECSE_0505 or ECSE_4349 | -
5'-nucleotidase (CMP) | CMP + H2O → Cytidine + Phosphate | cytosol | 3.1.3.5, 3.1.3.91 | ECSE_2996 | -
Cytidine deaminase | Cytidine + H2O + H+ → Ammonium + Uridine | cytosol | 3.5.4.5 | ECSE_2410 | -
Cytidine kinase (GTP) | Cytidine + GTP → CMP + GDP + H+ | cytosol | 2.7.1.48, 2.7.1.213 | ECSE_2340 | -

Genes: ECSE_4519, ECSE_1071, ECSE_3658, ECSE_3315, ECSE_0494, ECSE_1744, ECSE_3949, ECSE_0499, ECSE_4087, ECSE_2268, ECSE_0050, ECSE_3153, ECSE_2410, ECSE_2340, ECSE_0969, ECSE_0362, ECSE_2339, ECSE_3930, ECSE_1162, ECSE_2414, ECSE_2413, ECSE_1288, ECSE_4657, ECSE_4659, ECSE_3920, ECSE_2510, ECSE_0502, ECSE_3147, ECSE_0258, ECSE_0125, ECSE_0028, ECSE_3130, ECSE_3131, ECSE_3132, ECSE_2804, ECSE_1070, ECSE_1635, ECSE_0505, ECSE_4349, ECSE_2548, ECSE_2996, ECSE_4648, ECSE_4461, ECSE_4670, ECSE_1042, ECSE_0101, ECSE_3039, ECSE_3222, ECSE_1930, ECSE_2041, ECSE_0161, ECSE_1579, ECSE_0708, ECSE_1072, ECSE_2697, ECSE_4119, ECSE_1074, ECSE_1069, ECSE_2495, ECSE_2496, ECSE_2871, ECSE_4063, ECSE_1127, ECSE_2928, ECSE_2929, ECSE_3892, ECSE_1777, ECSE_0907, ECSE_0746, ECSE_4213, ECSE_4543, ECSE_4542, ECSE_3158, ECSE_1073, ECSE_0170, ECSE_2784, ECSE_3084

Subsystem: Nucleotide Salvage Pathway